Pathway figure: mRNA-lncRNA co-expression network of the blue module
Paper: mRNA-lncRNA Co-Expression Network Analysis Reveals the Role of lncRNAs in Immune Dysfunction during Severe SARS-CoV-2 Infection. Sumit Mukherjee, et al. Viruses. 2021 Mar;13(3):402. PMC7999169, F6
Automatic matches of the figure's words to Homo sapiens gene names (unchecked): CXCL2, BEST3, AREG, HES1, EREG, LMO2, FAH, EGOT, HIVEP2, ATAD2, FADS2, GBP1, TNFSF13, TRPS1, SPRY2, ISG15, ADM, ATF3, WAKMAR2, TNFSF10, IFITM1

Caption: (a) mRNA-lncRNA co-expression network of the blue module. lncRNAs are represented by diamond shapes. The genes highlighted in purple belong to the enriched biological process “response to cytokines.” The genes represented by large octagon shapes represent the enriched KEGG pathway “cytokine-cytokine receptor interaction.” (b) Sub-network of the top ten hub nodes. Increasingly red color represents higher-scoring nodes.
